ZDHHC20 (zinc finger, DHHC-type containing 20)
Signalling relations curated in SPIKE. Organism: Homo sapiens.

- Upstream: ATM regulates (effect not stated) ZDHHC20 by phosphorylation [Matsuoka 2007, PMID 17525332]